Caption: HO-1 enzymatic activity. HO-1 enzymatic activity generates biliverdin and releases carbon monoxide (CO) and Fe2+. Biliverdin is transformed into bilirubin by the biliverdin reductase (BVR). Fe2+ is sequestered by the iron storage protein ferritin.
Paper: Targeting the Heme Oxygenase 1/Carbon Monoxide Pathway to Resolve Lung Hyper-Inflammation and Restore a Regulated Immune Response in Cystic Fibrosis. Caterina Di Pietro, et al. Front Pharmacol. 2020;11:1059. PMC7372134, F1
Pathway figure: HO-1 enzymatic activity
